(S)-2,3-epoxysqualene = motiol
Rhea reaction RHEA:80215

Left side:
- (S)-2,3-epoxysqualene: CHEBI:15441; formula C30H50O, charge 0; SMILES CC(C)=CCC/C(C)=C/CC/C(C)=C/CC/C=C(\C)CC/C=C(\C)CC[C@@H]1OC1(C)C
Right side:
- motiol: CHEBI:231458; formula C30H50O, charge 0; SMILES CC(C)[C@H]1CC[C@@H]2[C@]1(C)CC[C@]1(C)C3=CC[C@H]4C(C)(C)[C@@H](O)CC[C@]4(C)[C@H]3CC[C@@]21C
Reaction SMILES (left to right): CC(C)=CCC/C(C)=C/CC/C(C)=C/CC/C=C(\C)CC/C=C(\C)CC[C@@H]1OC1(C)C>>[H][C@@]12CC[C@H](C(C)C)[C@@]1(C)CC[C@]1(C)/C3=C/C[C@@]4([H])C(C)(C)[C@@H](O)CC[C@]4(C)[C@@]3([H])CC[C@@]21C
Status: approved, chemically balanced.

Enzymes curated in Swiss-Prot (1 proteins, 1 organisms):
- Polytolypa hystricis (strain UAMH7299): polA, Triterpene cyclase polA (A0A2B7YDW3; physiological direction left-to-right; experimental; PMID:36602159)

Literature: PMID:36602159
